Metabolic Regulation of Hematopoietic Stem Cells
Metabolic Regulation of Hematopoietic Stem Cells. Claudia Morganti, et al. Hemasphere. 2022 Jul;6(7):e740. PMC9242402, F1

Mitochondria play a central role in metabolic pathways contributing to HSC maintenance. Overview of metabolic pathways contributing to HSC self-renewal and differentiation. HSCs mainly rely on glycolysis, which starts with the conversion of glucose into glucose-6P, and results in the generation of pyruvate, transformed from PEP by PKM2. Upon differentiation, pyruvate enters the TCA cycle in the mitochondria, fueling OXPHOS, and generating NADH and FADH2 to sustain high energy demands. OXPHOS produce ROS, and increased ROS negatively affects stem cell properties. To avoid the activation of OXPHOS and ROS production, HSCs utilize several alternative metabolism pathways. HIF-1 promotes glycolysis pathway and the conversion of pyruvate into lactate, enhancing the activity of LDH. Glucose-6P can be used by PPP to generate Ribose-5P to sustain nucleotides synthesis. HIF-1 also activates the PDK2/4, which is highly expressed in HSCs, and downregulates aerobic metabolism through inhibition of PDH-mediated conversion of pyruvate to acetyl-CoA. TCA cycle intermediates, Acetyl-CoA, and αKG link to lipids and amino acid metabolisms, respectively. Templates created with BioRender.com. -5P = -5 phosphate; -6P = 6-phosphate; HIF-1 = Hypoxia-inducible factor 1; HSC = hematopoietic stem cell; LDH = lactate dehydrogenase; OXPHOS = oxidative phosphorylation; PDH = pyruvate dehydrogenase; PDK = pyruvate dehydrogenase kinase; PEP = phosphoenolpyruvic acid; PKM2 = pyruvate kinase M2; PPP = pentose phosphate pathway; ROS = reactive oxygen species; TCA = tricarboxylic acid; αKG = α-ketoglutarate.
